Organism: Mammalia
Source: CORUM
Purification: coimmunoprecipitation
Reference: PMID 11382755

Subunits (4):
- VPS11: Vacuolar protein sorting-associated protein 11 homolog
- VPS16: Vacuolar protein sorting-associated protein 16 homolog
- VPS18: Vacuolar protein sorting-associated protein 18 homolog
- Vps33a: Vacuolar protein sorting-associated protein 33A 

Complex: Class C Vps complex (hVPS11, hVPS18, hVPS16, rVPS33a )
Mammalian Class C Vps proteins are predominantly associated with late endosomes/lysosomes, mediate vesicle trafficking steps in the endosome/lysosome pathway and are suggested to play a role in SNARE complex assembly.
Functions: vesicle-mediated transport; endosome; vacuole; lysosome
